SB 239063
Mus musculus, Comparative Toxicogenomics Database, MeSH C406525

Interactions in context:
- SB 239063 inhibits the reaction [prostaglandin E2 glyceryl ester results in increased cleavage of and results in increased activity of CASP3 protein] (PMID 17539917)
- [alpha-Tocopherol co-treated with SB 239063] inhibits the reaction [Ozone promotes the reaction [Ovalbumin results in increased expression of CXCL1 mRNA]] (PMID 29284473)
- SB 239063 inhibits the reaction [[Air Pollutants results in increased abundance of Ozone] promotes the reaction [Ovalbumin results in decreased expression of DUSP1 protein]] (PMID 24188200)
- [alpha-Tocopherol co-treated with SB 239063] inhibits the reaction [Ovalbumin promotes the reaction [Ozone results in increased activity of GPX1 protein]] (PMID 29284473)
- SB 239063 inhibits the reaction [[[Air Pollutants results in increased abundance of Ozone] which co-treated with Ovalbumin] results in increased phosphorylation of HSPB1 protein] (PMID 24188200)
- SB 239063 inhibits the reaction [Ozone promotes the reaction [Ovalbumin results in increased expression of IFNG protein]] (PMID 29284473)
- [alpha-Tocopherol co-treated with SB 239063] inhibits the reaction [Ozone promotes the reaction [Ovalbumin results in increased expression of IL13 protein]] (PMID 29284473)
- SB 239063 inhibits the reaction [Ovalbumin results in increased expression of IL13 protein] (PMID 25287866)
- SB 239063 inhibits the reaction [Ozone promotes the reaction [Ovalbumin results in increased expression of IL13 protein]] (PMID 29284473)
- SB 239063 inhibits the reaction [Ozone promotes the reaction [Ovalbumin results in increased expression of IL17A mRNA]] (PMID 29284473)
- SB 239063 inhibits the reaction [Ovalbumin results in increased expression of IL6 protein] (PMID 25287866)
- SB 239063 inhibits the reaction [Ozone promotes the reaction [Ovalbumin results in increased expression of IL6 protein]] (PMID 29284473)
- SB 239063 inhibits the reaction [[Air Pollutants results in increased abundance of Ozone] promotes the reaction [Ovalbumin results in increased phosphorylation of MAPK14 protein]] (PMID 24188200)
- SB 239063 inhibits the reaction [[[Air Pollutants results in increased abundance of Ozone] which co-treated with Ovalbumin] results in increased phosphorylation of MAPK14 protein] (PMID 24188200)
- SB 239063 inhibits the reaction [[Ovalbumin co-treated with Ozone] results in increased phosphorylation of MAPK14 protein] (PMID 29284473)
- SB 239063 inhibits the reaction [Ozone promotes the reaction [Ovalbumin results in increased phosphorylation of MAPK14 protein]] (PMID 25287866)

Effects on cell and tissue processes:
- SB 239063 inhibits the reaction [Ozone promotes the reaction [Ovalbumin results in increased cellular extravasation]], in Lung (PMID 29284473)
- [Dexamethasone co-treated with SB 239063] inhibits the reaction [[Air Pollutants results in increased abundance of Ozone] promotes the reaction [Ovalbumin results in increased eosinophil extravasation]], in Pulmonary Alveoli (PMID 24188200)
- SB 239063 inhibits the reaction [Ovalbumin results in increased eosinophil extravasation], in Pulmonary Alveoli (PMID 25287866)
- SB 239063 inhibits the reaction [Ozone promotes the reaction [Ovalbumin results in increased eosinophil extravasation]], in Lung (PMID 29284473)
- [alpha-Tocopherol co-treated with SB 239063] inhibits the reaction [[Ovalbumin co-treated with Ozone] results in increased lipid catabolic process], in Lung (PMID 29284473)
- [Dexamethasone co-treated with SB 239063] inhibits the reaction [[Air Pollutants results in increased abundance of Ozone] promotes the reaction [Ovalbumin results in increased neutrophil extravasation]], in Pulmonary Alveoli (PMID 24188200)
- [SB 239063 co-treated with alpha-Tocopherol] inhibits the reaction [Ozone promotes the reaction [Ovalbumin results in increased neutrophil extravasation]], in Lung (PMID 29284473)
- SB 239063 inhibits the reaction [Ovalbumin results in increased neutrophil extravasation], in Pulmonary Alveoli (PMID 25287866)
- SB 239063 inhibits the reaction [Ozone promotes the reaction [Ovalbumin results in increased neutrophil extravasation]], in Lung (PMID 29284473)
- [Dexamethasone co-treated with SB 239063] inhibits the reaction [[Air Pollutants results in increased abundance of Ozone] promotes the reaction [Ovalbumin results in increased T cell extravasation]], in Pulmonary Alveoli (PMID 24188200)
